Automatic matches of the figure's words to Homo sapiens gene names (unchecked): HAS1, MAFD1, LY86, LY96, FBXW2, DDX18, HNF1A-AS1, HAS2

Caption: Structural representation of HAS2.
Paper: Targeting the Stromal Pro-Tumoral Hyaluronan-CD44 Pathway in Pancreatic Cancer. Tomas Koltai, et al. Int J Mol Sci. 2021 Apr;22(8):3953. PMC8069142, F3
Pathway figure: Structural representation of HAS2
